5q35 copy number variation
Organism: Homo sapiens. WikiPathways WP5380.
Classified as: disease of mental health; disease pathway; Sotos syndrome

A deletion in the chromosomal region 5q35 can cause the rare genetic disorder Sotos syndrome. Sotos syndrome is characterised by psychiatric disorders (autism, intellectual disability, developmental delay) and excessive growth. Also, duplication of 5q35 has been recorded.

How the pathway is wired:
- NTN1 stimulates UNC5A
- UNC5A binds MAGED1 (PMID 12598531)
- MAGED1 -> [Netrin signaling pathway] (By similarity)
- hsa-miR-654-5p -| GPRIN1 (By similarity; PMID 34805531)
- GPRIN1 stimulates [Canonical NF-kB pathway] (By similarity; PMID 34805531)
- RN7SL684P -> Function unknown
- HIGD2A binds COX5B:MT-CO1 (COX1):COX5A:COX6A1:COX7A1:COX8A:COX4I1:COX7C:MT-CO3 (COX3):COX6B1:COX6C:MT-CO2 (COX2):COX7B:HIGD2A complex (PMID 22342701)
- CLTB binds HIP1R (PMID 15533940)
- CLTB binds HIP1 (PMID 15533940)
- FAF2 stimulates IGF1R (PMID 26692333)
- FAF2 -> [Protein ubiquitination] (PMID 18711132, 24215460)
- IGF1R stimulates [IGF-1 signaling] (PMID 26692333)
- RNF44 binds HIC2 (PMID 36650953)
- HIC2 -| PTPRN2 (PMID 36650953)
- SNCB -| SNCA (PMID 11683992)
- SIMC1 -| CAPN3 (PMID 23707407)
- KIAA1191 binds NELFB (PMID 21153684)
- KIAA1191 -> May be involved in the regulation of neuronal survival, differentiation and axonal outgrowth
- ARL10 -> Function unknown
- NOP16 binds EED (PMID 37397991)
- NOP16 binds KDM6B (PMID 37397991)
- NOP16 -> acts as a H3K27 mimic increases selectively H3K27me3 when knocked out
- CDHR2 binds ANKS4B:USH1C:CDHR5:MYO7B:CDHR2 complex (PMID 24725409)
- CDHR2 binds CDHR5 (requires Ca²⁺; PMID 24725409)
- CDHR2 -> May play a role in cell-cell adhesion and contact inhibition (PMID 12117771)
- CDHR5 -> Controls the packing of microvilli at the apical membrane of epithelial cells
- EIF4E1B binds 7-methylguanosine-containing mRNA cap (xenopus; PMID 25463438)
- 7-methylguanosine-containing mRNA cap -> Facilitates ribosome binding
- TSPAN17 stimulates ADAM10 (PMID 28600292)
- UIMC1 binds BABAM2:BRCA1-A complex:ABRAXAS1:BRCC3:BABAM1:UIMC1 complex (PMID 17525340)
- ZNF346 binds dsRNA (PMID 24521053)
- ZNF346 binds may bind to miRNA hairpins (PMID 28431233)
- ZNF346 binds (dsDNA, ssRNA) (PMID 24521053)
- D-glucose => D-glucose 6-phosphate (catalysed by HK3; PMID 8717435)
- D-fructose => D-fructose-6-phosphate (catalysed by HK3; PMID 8717435)
- ABHD5 is required for PNPLA2 (inhibited by FAF2; PMID 23297223)
- PNPLA2 stimulates Lipid droplet degradation (PMID 23297223)
- (6-Hydroxydopamine, Staurosporine) stimulates [Apoptosis] (inhibited by SNCB; PMID 12867415)
- BRCA1:BARD1 complex binds (H2AX, H2A) (stimulated by BABAM2:BRCA1-A complex:ABRAXAS1:BRCC3:BABAM1:UIMC1 complex)
- PTH stimulates SLC34A1
- FGF1 binds FGFR4 (PMID 10736564)
- FGFR4 stimulates CYP7A1 (PMID 17623664)
- CYP7A1 stimulates [Primary bile acid biosynthesis] (PMID 17623664)
- CYP7A1 stimulates [Secondary bile acid biosynthesis] (PMID 17623664)
- FGF19 binds FGFR4 (PMID 17623664)
- PRR7 binds FBXW7:PRR7 complex (PMID 27458189)
- PRR7 binds SRC (PMID 21460222)
- PRR7 binds GRIN1:GRIN2B:PRR7 complex (PMID 27458189)
- SRC stimulates [Apoptosis] (PMID 21460222)
- FAM193B -> Function unknown
- DOK3 stimulates (ABL1, INPP5D) (PMID 34820053)
- (ABL1, INPP5D) -| (MAPK9, MAPK10, MAPK8) (PMID 34820053)
- PDLIM7 binds TPM2 (PMID 10359609)
- TMED9 stimulates ARFGAP2 (PMID 19296914)
- TMED9 binds (TMED10, TMED2)
- TMED9 binds PTPN2 [endoplasmic reticulum]
- DDX41 binds RNA (PMID 25920683)
- DBN1 binds CXCR4 (PMID 20215400)
- DBN1 binds F-Actin (PMID 20215400)
- PFN3 binds (Phosphatidylinositol 4,5-bisphosphate, Phosphatidylinositol 3-phosphate, Polyproline, Phosphatidylinositol 4-phosphate) (PMID 19419568)
- PFN3 binds Actin (PMID 19419568)
- F12 => [Coagulation cascade] (PMID 2888762)
- GRK6 -| DRD2 (PMID 12718862)
- RGS14 -| (GNAI3, GNAI1) (PMID 17635935)
- RGS14 stimulates (GNAI2, GNAI3) (PMID 17635935)
- RGS14 -> [MAP kinase signaling pathway] (PMID 17635935)
- MXD3 binds MAX (By similarity; PMID 8521822)
- LMAN2 binds High-mannose N-glycan group (By similarity)
- LMAN2 binds N-acetyl-D-galactosamine (By similarity)
- LMAN2 binds O-glycans (By similarity)
- LMAN2 -> involved in ER secretory pathway (By similarity)
- RAB24 -> Involved in autophagy-related processes
- PRELID1 stimulates cardiolipins [mitochondria] (PMID 23931759)
- PRELID1 binds TRIAP1:PRELID1 complex (PMID 23931759)
- JUN => JUN (catalysed by FBXW7:PRR7 complex; PMID 27458189)
- Histone 3 (H3-3A) => Histone 3 (H3-3A) (catalysed by NSD1; PMID 21196496)
- MYC binds MAX (inhibited by MXD3; PMID 8521822)
- O3-(β-D-xylosyl)-L-serine residue => O3-(4-β-D-galactosyl-β-D-xylosyl)-L-serine residue (catalysed by B4GALT7; Rhea 15297; PMID 24052259)
- UDP-α-D-galactose => UDP (catalysed by B4GALT7; Rhea 15297; PMID 24052259)
- PLCG1 => PLCG1 (catalysed by FGFR4; PMID 7518429)
- PLCG1 stimulates Inositol 1,4,5-trisphosphate
- PLCG1 stimulates Diacylglycerol
- FRS2 => FRS2 (catalysed by FGFR4)
- FRS2 stimulates GAB1
- FRS2 stimulates PIK3R1
- FRS2 stimulates SOS1
- FRS2 -> [PI3K-AKT1 signaling pathway]
- FRS2 stimulates GRB2
- FRS2 => [MAP kinase signaling pathway]
- G protein-coupled receptors => G protein-coupled receptors (catalysed by GRK6)
- G protein-coupled receptors -> Desensitization and internalization
- JUN => JUN (inhibited by FBXW7:PRR7 complex; PMID 27458189)
- JUN -> degradation
- phosphatidic acids [vesicle] is linked to phosphatidic acids [mitochondria]
- (Phosphate, Na⁺) => (Phosphate, Na⁺) (catalysed by SLC34A1; PMID 26047794, 8327470, 12324554, 20335586)
- (Phosphate, Na⁺) => (Phosphate, Na⁺)
- vesicle => vesicle (catalysed by TRIAP1:PRELID1 complex)
- vesicle => vesicle

Also drawn, without a connecting line: MIR4281; MIR1271; phosphatidic acids [vesicle]

Members (114): MIR1271, PDLIM7, PTPRN2, DOK3, TMED9, COX5B, PRELID1, COX1, HIGD2A, NSD1, F12, PRR7, MAGED1, SRC, BABAM2, HIC2, UNC5A, FAF2, MAX, LMAN2, hsa-miR-654-5p, MIR4281, SNCA, FRS2, COX5A, ANKS4B, GRIN1, HIP1, SLC34A1, ZNF346, MYC, SNCB, TPM2, RAB24, PTH, COX6A1, TSPAN17, KIAA1191, FGF1, BRCA1, COX7A1, JUN, PLCG1, B4GALT7, PTPN2, GNAI3, TMED10, NELFB, ABHD5, COX8A, FGFR4, DRD2, GNAI2, COX4I1, H3-3A, ABRAXAS1, MAPK9, DBN1, KDM6B, FAM193B, GPRIN1, IGF1R, MAPK10, BRCC3, DDX41, GRB2, USH1C, CDHR5, TMED2, GRIN2B, ARL10, NOP16, PFN3, COX7C, SOS1, PIK3R1, COX3, FBXW7, H2AX, HK3, SIMC1, GAB1, Actin, ABL1, NTN1, BARD1, ARFGAP2, FGF19, UIMC1, GRK6, RNF44, EIF4E1B, RGS14, CXCR4, MYO7B, TRIAP1, PNPLA2, COX6B1, MAPK8, MXD3, GNAI1, HIP1R, COX6C, CYP7A1, COX2, INPP5D, CLTB, BABAM1, COX7B, CAPN3, EED, RN7SL684P, ADAM10, CDHR2

Compounds: Phosphatidylinositol 4,5-bisphosphate, dsDNA, Phosphatidylinositol 3-phosphate, D-fructose-6-phosphate, D-glucose 6-phosphate, 6-Hydroxydopamine, Polyproline, cardiolipins, RNA, D-glucose, O3-(β-D-xylosyl)-L-serine residue, Phosphate, D-fructose, UDP-α-D-galactose, Phosphatidylinositol 4-phosphate, UDP, O3-(4-β-D-galactosyl-β-D-xylosyl)-L-serine residue, High-mannose N-glycan group, phosphatidic acids, N-acetyl-D-galactosamine, O-glycans, Inositol 1,4,5-trisphosphate, Diacylglycerol, Ca²⁺, Staurosporine, Na⁺

Linked pathways: Apoptosis; Primary bile acid biosynthesis; Coagulation cascade; IGF-1 signaling; Netrin signaling pathway; Canonical NF-kB pathway; Protein ubiquitination; MAP kinase signaling pathway; PI3K-AKT1 signaling pathway; Secondary bile acid biosynthesis
Diagram labels: LEGEND; Conversion; Stimulation; Catalysis; Aggregation; Binding; Inhibition; Neurite outgrowth; Phosphorylated; Ubiquitinated; DNA damage repair; Methylated; chr5:175,720,924; ATP-dependent RNA helicase; Accumulation; Renal brush border membrane; Liposome
Notes on components:
- BRCA1-A complex: Complex portal
References:
- Xia Y et al. (2014) Pathogenic mutation of UBQLN2 impairs its interaction with UBXD8 and disrupts endoplasmic reticulum-associated protein degradation. J Neurochem. PMID 24215460
- Zhang Y et al. (2021) ULK1 Suppresses Osteoclast Differentiation and Bone Resorption via Inhibiting Syk-JNK through DOK3. Oxid Med Cell Longev. PMID 34820053
- Cho H et al. (2007) Localization of Gi alpha proteins in the centrosomes and at the midbody: implication for their role in cell division. J Cell Biol. PMID 17635935
- Schlingmann KP et al. (2016) Autosomal-Recessive Mutations in SLC34A1 Encoding Sodium-Phosphate Cotransporter 2A Cause Idiopathic Infantile Hypercalcemia. J Am Soc Nephrol. PMID 26047794
- Pa©rez-Marta­nez M et al. (2010) F-actin-binding protein drebrin regulates CXCR4 recruitment to the immune synapse. J Cell Sci. PMID 20215400
- Pria© D et al. (2002) Nephrolithiasis and osteoporosis associated with hypophosphatemia caused by mutations in the type 2a sodium-phosphate cotransporter. N Engl J Med. PMID 12324554
- Zhou W et al. (2021) miR-654-5p promotes gastric cancer progression via the GPRIN1/NF-kappaB pathway. Open Med (Wars). PMID 34805531
- Ono Y et al. (2013) PLEIAD/SIMC1/C5orf25, a novel autolysis regulator for a skeletal-muscle-specific calpain, CAPN3, scaffolds a CAPN3 substrate, CTBP1. J Mol Biol. PMID 23707407
- Reyat JS et al. (2017) ADAM10-Interacting Tetraspanins Tspan5 and Tspan17 Regulate VE-Cadherin Expression and Promote T Lymphocyte Transmigration. J Immunol. PMID 28600292
- Takashima K et al. (2023) NOP16 is a histone mimetic that regulates Histone H3K27 methylation and gene repression. bioRxiv. PMID 37397991
- Osorio FG et al. (2016) Loss of the proteostasis factor AIRAPL causes myeloid transformation by deregulating IGF-1 signaling. Nat Med. PMID 26692333
- Burge RG et al. (2014) Structural characterization of interactions between the double-stranded RNA-binding zinc finger protein JAZ and nucleic acids. Biochemistry. PMID 24521053
- Vainikka S et al. (1994) Signal transduction by fibroblast growth factor receptor-4 (FGFR-4). Comparison with FGFR-1. J Biol Chem. PMID 7518429
- Chen CY et al. (2005) Huntingtin-interacting protein 1 (Hip1) and Hip1-related protein (Hip1R) bind the conserved sequence of clathrin light chains and thereby influence clathrin assembly in vitro and actin distribution in vivo. J Biol Chem. PMID 15533940
- Nufer O et al. (2003) Profile-based data base scanning for animal L-type lectins and characterization of VIPL, a novel VIP36-like endoplasmic reticulum protein. J Biol Chem. PMID 12609988
- Olzmann JA et al. (2013) Spatial regulation of UBXD8 and p97/VCP controls ATGL-mediated lipid droplet turnover. Proc Natl Acad Sci U S A. PMID 23297223
- Palma F et al. (1996) Purification and characterization of the carboxyl-domain of human hexokinase type III expressed as fusion protein. Mol Cell Biochem. PMID 8717435
- Hashimoto M et al. (2001) beta-Synuclein inhibits alpha-synuclein aggregation: a possible role as an anti-parkinsonian factor. Neuron. PMID 11683992
- Crawley SW et al. (2014) Intestinal brush border assembly driven by protocadherin-based intermicrovillar adhesion. Cell. PMID 24725409
- Anamika et al. (2014) Molecular basis for impaired DNA damage response function associated with the RAP80 deltaE81 defect. J Biol Chem. PMID 24627472
- da Costa CA et al. (2003) Beta-synuclein displays an antiapoptotic p53-dependent phenotype and protects neurons from 6-hydroxydopamine-induced caspase 3 activation: cross-talk with alpha-synuclein and implication for Parkinson's disease. J Biol Chem. PMID 12867415
- Tahvanainen J et al. (2009) PRELI is a mitochondrial regulator of human primary T-helper cell apoptosis, STAT6, and Th2-cell differentiation. Blood. PMID 18945965
- Wang B et al. (2007) Abraxas and RAP80 form a BRCA1 protein complex required for the DNA damage response. Science. PMID 17525340
- Okazaki N et al. (2002) Protocadherin LKC, a new candidate for a tumor suppressor of colon and liver cancers, its association with contact inhibition of cell proliferation. Carcinogenesis. PMID 12117771
- Vukotic M et al. (2012) Rcf1 mediates cytochrome oxidase assembly and respirasome formation, revealing heterogeneity of the enzyme complex. Cell Metab. PMID 22342701
- Mishra M et al. (2011) Characterizing the novel protein p33MONOX. Mol Cell Biochem. PMID 21153684
- Magen D et al. (2010) A loss-of-function mutation in NaPi-IIa and renal Fanconi's syndrome. N Engl J Med. PMID 20335586
- Gainetdinov RR et al. (2003) Dopaminergic supersensitivity in G protein-coupled receptor kinase 6-deficient mice. Neuron. PMID 12718862
- Tsutsui Y et al. (2013) Crystal structures of β-1,4-galactosyltransferase 7 enzyme reveal conformational changes and substrate binding. J Biol Chem. PMID 24052259
- Hrdinka M et al. (2011) PRR7 is a transmembrane adaptor protein expressed in activated T cells involved in regulation of T cell receptor signaling and apoptosis. J Biol Chem. PMID 21460222
- Loo BB et al. (2000) Production and characterization of the extracellular domain of recombinant human fibroblast growth factor receptor 4. Int J Biochem Cell Biol. PMID 10736564
- Hurlin PJ et al. (1995) Mad3 and Mad4: novel Max-interacting transcriptional repressors that suppress c-myc dependent transformation and are expressed during neural and epidermal differentiation. EMBO J. PMID 8521822
- Kravchick DO et al. (2016) Synaptonuclear messenger PRR7 inhibits c-Jun ubiquitination and regulates NMDA-mediated excitotoxicity. EMBO J. PMID 27458189
- Polprasert C et al. (2015) Inherited and Somatic Defects in DDX41 in Myeloid Neoplasms. Cancer Cell. PMID 25920683
- Qiao Q et al. (2011) The structure of NSD1 reveals an autoregulatory mechanism underlying histone H3K36 methylation. J Biol Chem. PMID 21196496
- Luo F et al. (2023) Hypermethylation of HIC2 is a potential prognostic biomarker and tumor suppressor of glioma based on bioinformatics analysis and experiments. CNS Neurosci Ther. PMID 36650953
- Kurosu H et al. (2007) Tissue-specific expression of betaKlotho and fibroblast growth factor (FGF) receptor isoforms determines metabolic activity of FGF19 and FGF21. J Biol Chem. PMID 17623664
- Williams ME et al. (2003) UNC5H1 induces apoptosis via its juxtamembrane region through an interaction with NRAGE. J Biol Chem. PMID 12598531
- Behnen M et al. (2009) Testis-expressed profilins 3 and 4 show distinct functional characteristics and localize in the acroplaxome-manchette complex in spermatids. BMC Cell Biol. PMID 19419568
- Kubacka D et al. (2015) Distinct features of cap binding by eIF4E1b proteins. J Mol Biol. PMID 25463438
- Treiber T et al. (2017) A Compendium of RNA-Binding Proteins that Regulate MicroRNA Biogenesis. Mol Cell. PMID 28431233
- Guy PM et al. (1999) The PDZ domain of the LIM protein enigma binds to beta-tropomyosin. Mol Biol Cell. PMID 10359609
- Potting C et al. (2013) TRIAP1/PRELI complexes prevent apoptosis by mediating intramitochondrial transport of phosphatidic acid. Cell Metab. PMID 23931759
- Mueller B et al. (2008) SEL1L nucleates a protein complex required for dislocation of misfolded glycoproteins. Proc Natl Acad Sci U S A. PMID 18711132
- Magagnin S et al. (1993) Expression cloning of human and rat renal cortex Na/Pi cotransport. Proc Natl Acad Sci U S A. PMID 8327470
- Cool DE et al. (1987) Characterization of the human blood coagulation factor XII gene. Intron/exon gene organization and analysis of the 5'-flanking region. J Biol Chem. PMID 2888762
- Ylä-Anttila P et al. (2018) Roles for RAB24 in autophagy and disease. Small GTPases. PMID 28463543
- Luo R et al. (2009) Arf GAP2 is positively regulated by coatomer and cargo. Cell Signal. PMID 19296914